MCPH1: innate immunity interactions
Curated in InnateDB. Organism: Homo sapiens.

PHF11 physically associates with MCPH1 (physical association). two hybrid array, PMID 21988832